One subsystem of OptFlux repository model iMF721, a genome-scale metabolic model of an organism that the file does not name: 1 reaction and 1 gene.
The model file names no subsystems; reactions are grouped by the subsystem or pathway that their identifiers have in BiGG, VMH, KEGG or MetaCyc, so a group may be only a fragment of its pathway.

1. Farnesyl diphosphate:Isopentenyl diphosphate farnesyl transferase, EC 2.5.1.-
   Isopentenyldiphosphate + Farnesyldiphosphate <=> PPi + trans,trans,cis-Geranylgeranyl diphosphate  (cytosol)
   Genes: PSHAa2032

Subsystem: rubber biosynthesis